Reaction: H+ + NADPH + O2 + Dihydrochelirubine <-> H2O + NADP+ + 12-Hydroxydihydrochelirubine (SABIO-RK)
Pathways: Biosynthesis of secondary metabolites; Isoquinoline alkaloid biosynthesis; Metabolic pathways
KEGG Reaction: R04708